# Eprosartan Action Pathway (SMP0000159, PW000279)

Organism: Homo sapiens
Category: Metabolite Pathway / Drug Action

## Reactions and transport
1. Transport: Angiotensin-converting enzyme (ACE) => Angiotensin-converting enzyme (ACE)
2. Transport: Angiotensinogen (AGT) => Angiotensinogen (AGT)
3. Angiotensinogen (AGT) => Unknown + Angiotensin I; enzyme: Renin (REN); EC 3.4.23.15
4. Angiotensin I => Angiotensin II; enzyme: Angiotensin-converting enzyme (ACE)
5. Transport: Renin (REN) => Renin (REN)

## Regulation
Inhibition (-): Eprosartan inhibition of Type-1 angiotensin II receptor; Type-1 angiotensin II receptor (AGTR1) [Cell Membrane]; Eprosartan [Cell Membrane]
Angiotensin II activates (+) [Gαq:Guanosine diphosphate:Gβγ:Type-1 angiotensin II receptor]

## Linked pathways
Eprosartan inhibition of Type-1 angiotensin II receptor

## Proteins
Gβ (GNB1, P62873); Angiotensinogen (AGT, P01019); Angiotensin-converting enzyme (ACE, P12821); Renin (REN, P00797); Guanine nucleotide-binding protein G(q) subunit alpha (GNAQ, P50148); Gγ (GNG2, P59768); Type-1 angiotensin II receptor (AGTR1, P30556)

## Metabolites
Angiotensin I; Angiotensin II; Eprosartan; Guanosine diphosphate

## Summary
Eprosartan (also named Teveten) is an antagonist of angiotensin II receptor blockers (ARBs). Eprosartan competes with angiotensin II to bind type-1 angiotensin II receptor (AT1) in many tissues (e.g. vascular smooth muscle, the adrenal glands, etc.) to prevent increasing sodium, water reabsorption and peripheral resistance (that will lead to increasing blood pressure) via aldosterone secretion that is caused by angiotensin II. Therefore, action of eprosartan binding to AT1 will result in decreasing blood pressure. For more information on the effects of aldosterone on electrolyte and water excretion, refer to the description of the \spironolactone\:http://pathman.smpdb.ca/pathways/SMP00134/pathway or \triamterene\:http://pathman.smpdb.ca/pathways/SMP00132/pathway pathway, which describes the mechanism of direct aldosterone antagonists. Eprosartan is an effective agent for reducing blood pressure and may be used to treat essential hypertension and heart failure.

## References
PMID 1378723, PMID 1543512, PMID 1567413, PMID 19078957, PMID 22307269, PMID 8825633, PMID 27108799, PMID 3095147, PMID 16710414, PMID 10833460, PMID 17974005